Ammonia Oxidation

ModelSEED biochemistry holds 14 reactions in this class.

Broader classes: Nitrogen Compound Metabolism; Inorganic Nutrient Metabolism; Degradation/Utilization/Assimilation

Pathways whose reactions all fall in this class (5):
- ammonia oxidation I (aerobic) (3 reactions)
- ammonia oxidation II (anaerobic) (5 reactions)
- ammonia oxidation III (3 reactions)
- ammonia oxidation IV (autotrophic ammonia oxidizers) (4 reactions)
- nitrifier denitrification (7 reactions)